fliC regulon
Pseudomonas aeruginosa PAO1, Abasy Atlas

Regulator gene: PA1092, B-type flagellin

Repressed targets (3):
- exoS (PA3841), exoenzyme S: strong evidence
- exoY (PA2191), adenylate cyclase: strong evidence
- exoT (PA0044), exoenzyme T: strong evidence
